killer cell lectin-like receptor subfamily C4
KEGG ortholog K24234
Symbol: KLRC4, NKG2F

## Pathways
* Antigen processing and presentation (map04612)

## Functional classification
* KEGG Orthology (KO) > Brite Hierarchies > Protein families: signaling and cellular processes > Lectins
* Lectins > C-Type lectins > NK cell receptors

## Genes in model organisms
* Homo sapiens (human): KLRC4

## References
* Plougastel B and Trowsdale J. Cloning of NKG2-F, a new member of the NKG2 family of human natural killer cell receptor genes. Eur J Immunol 27:2835-9 (1997) PMID:9394807
